# AKR1E2, aldo-keto reductase family 1, member E2 (Homo sapiens)

Lipid-related gene in the LIPID MAPS Proteome Database (LMP006528). Gene ID 83592. UniProt Q96JD6.

Synonyms: AKR1CL2; AKRDC1; LoopADR; hTSP; htAKR
Alternate names: 1,5-anhydro-D-fructose reductase; AF reductase; testis-specific protein; aldo-keto reductase loopADR; aldo-keto reductase family 1, member C-like 2; aldo-keto reductase family 1 member C-like protein 2
Map Location: 10p15.1
EC Number: 1.1.1.263
Summary: The protein encoded by this gene is a member of the aldo-keto reductase superfamily. Members in this family are characterized by their structure (evolutionarily highly conserved TIM barrel) and function (NAD(P)H-dependent oxido-reduction of carbonyl groups). Transcripts of this gene have been reported in specimens of human testis. Alternative splicing results in multiple transcript variants. [provided by RefSeq, Aug 2012]
Biophysicochemical Properties: Kinetic parameters: KM=6.1 uM for 9,10-phenanthrenequinone with NADPH as cofactor ; Vmax=0.42 nmol/min/mg enzyme towards 9,10-phenanthrenequinone with NADPH as cofactor ;
Catalytic Activity: 1,5-anhydro-D-glucitol + NADP(+) = 1,5- anhydro-D-fructose + NADPH.
Function: Catalyzes the NADPH-dependent reduction of 1,5-anhydro- D-fructose (AF) to 1,5-anhydro-D-glucitol. Can also catalyze the reduction of various aldehydes and quinones (By similarity). Has low NADPH-dependent reductase activity towards 9,10- phenanthrenequinone (in vitro).
Similarity: Belongs to the aldo/keto reductase family.
Subcellular Location: Cytoplasm .
Tissue Specificity: Testis-specific.
GO process: rotCextracellular vesicular exosome (IDA)
GO component: cytoplasm (IEA); F1,5-anhydro-D-fructose reductase activity (IEA)
Domains: Aldo/keto reductase; Aldo/keto reductase subgroup; Aldo/keto reductase, conserved site; NADP-dependent oxidoreductase domain